Text mining of the figure suggests these Homo sapiens genes: IRAK2, TRAF6, DMTF1, ANGPT2, SYK, SRC, TP53, CDKN1A, GRB2, PDK1

Caption: The temporal response to HX1 conditioning. Left panel highlights signal transduction events occurring 3 h after HX1 that our microarray and bioinformatic analyses suggest contribute to ischemic tolerance observed two days later. Hypoxia-induced increases in ROS and other inflammatory mediators activate ANGPT2-TIE-2 signaling, and extensive integrin and receptor tyrosine kinase (RTK) receptor signaling, that is held in check by TGFβ. Downstream p38-MAPK activity is critical to regulating gene expression changes at this time. Overall, signaling in the senescence pathway is increased, promoting cell cycle arrest. Right panel highlights differential gene expression two days after HX1, concomitant with ischemic tolerance. With TIE-2 expression no longer reduced at this time, distinct effects of increased ANGPT2 expression are induced relative to those occurring 3 h after HX1. Increases in Ras signaling are nullified by reductions in the expression of its downstream effectors, which, together with now quiescent TGFβ receptor-mediated signaling, no longer drive p38-MAPK. Reductions in DMTF1 indirectly promote TP53 signaling by negatively regulating p19 and MDM2 (not shown). Together, increased TP53 and CDKN1A activity invoke changes in cell cycle regulation. Increases in PI3K signaling activate Akt-mediated survival pathways. This tolerant phenotype is associated with a downregulation of senescence pathway signaling.
Paper: Differential regulation of cerebral microvascular transcription by single and repetitive hypoxic conditioning. Jarrod C. Harman, et al. Cond Med. ;4(1):58-68. PMC8372757, F4
Pathway figure: Differential regulation of cerebral microvascular transcription by single and repetitive hypoxic conditioning
